Organism: Yersinia pestis (strain Pestoides F)

Member: tRNA (guanine-N(7)-)-methyltransferase, gene trmB (YPDSF_0563), UniProt A4TI61, EC 2.1.1.33
  guanosine(46) in tRNA + S-adenosyl-L-methionine = N(7)-methylguanosine(46) in tRNA + S-adenosyl-L-homocysteine [RHEA:42708]
  Evidence for the pathway: by sequence model

Pathway: N(7)-methylguanine-tRNA biosynthesis (trna modification) in Yersinia pestis (strain Pestoides F).
